YNCQ0022W (SGD:S000007325)
GO-CAM causal activity model. Organism: Saccharomyces cerevisiae S288C.

Annotated activities:
- YNCQ0022W acts in mitochondrial translational elongation [PMID 9023104]
- YNCQ0022W has triplet codon-amino acid adaptor activity [PMID 9023104]
Other statements:
- YNCQ0022W (located in mitochondrion) [PMID 9023104]